# hsa-miR-425-3p

Organism: Homo sapiens
Source: miRTarBase
Content: experimentally tested microRNA to target interactions; genes are those of the organism named

Repressed targets with strong evidence (1):
- KDM6A (lysine demethylase 6A): Luciferase reporter assay, Immunoprecipitaion (IP), qRT-PCR; PMID 31934088

Weak evidence from CLASH, PMID 23622248 (17):
- ZNF703 (zinc finger protein 703)
- MDH2 (malate dehydrogenase 2)
- ARID3A (AT-rich interaction domain 3A)
- XPO5 (exportin 5)
- C1orf35 (chromosome 1 open reading frame 35)
- MECP2 (methyl-CpG binding protein 2)
- CAPNS1 (calpain small subunit 1)
- ATMIN (ATM interactor)
- KDM5C (lysine demethylase 5C)
- GCN1 (GCN1 activator of EIF2AK4)
- HSPA1B (heat shock protein family A (Hsp70) member 1B)
- PKN1 (protein kinase N1)
- H2AC18 (H2A clustered histone 18)
- GABPB2 (GA binding protein transcription factor subunit beta 2)
- H4C3 (H4 clustered histone 3)
- PPARGC1A (PPARG coactivator 1 alpha)
- KLHL15 (kelch like family member 15)

Weak evidence from HITS-CLIP, PMID 19536157 (2):
PSME3, PTPRF

Weak evidence from HITS-CLIP, PMID 23313552 (2):
MICA, GNAS

Weak evidence from HITS-CLIP, PMID 23824327 (8):
- BAZ2B (bromodomain adjacent to zinc finger domain 2B)
- EMC2 (ER membrane protein complex subunit 2)
- GATA6 (GATA binding protein 6)
- NDUFA7 (NADH:ubiquinone oxidoreductase subunit A7)
- PER2 (period circadian regulator 2)
- PTDSS2 (phosphatidylserine synthase 2)
- WDR73 (WD repeat domain 73)
- ZNF260 (zinc finger protein 260)

Weak evidence from PAR-CLIP, PMID 20371350 (4):
TFIP11, VAV3, ISLR2, ZNF460

Weak evidence from PAR-CLIP, PMID 21572407 (1):
- MTHFD2 (methylenetetrahydrofolate dehydrogenase (NADP+ dependent) 2, methenyltetrahydrofolate cyclohydrolase)

Weak evidence from PAR-CLIP, PMID 23446348 (1):
NCAPG2

Weak evidence from PAR-CLIP, PMID 23592263 (7):
- HDLBP (high density lipoprotein binding protein)
- ZNF28 (zinc finger protein 28)
- SESN2 (sestrin 2)
- SYCE1L (synaptonemal complex central element protein 1 like)
- TASOR (transcription activation suppressor)
- SPSB1 (splA/ryanodine receptor domain and SOCS box containing 1)
- RAC1 (Rac family small GTPase 1)

Weak evidence from PAR-CLIP, PMID 24398324 (1):
- PLCG2 (phospholipase C gamma 2)

Weak evidence from PAR-CLIP, PMID 26701625 (2):
ARHGAP39, FOXK1

Weak evidence from PAR-CLIP, PMID 27292025 (3):
DYNC1LI2 SH3RF2 SLC12A8
